Indolepyruvate (cpd00278) in ModelSEED biochemistry

formula C11H8NO3, charge -1, mass 202.0; SMILES O=C([O-])C(=O)Cc1c[nH]c2ccccc12; InChIKey RSTKLPZEZYGQPY-UHFFFAOYSA-M

Synonyms: (Indol-3-yl)pyruvate; (indol-3-yl)pyruvate; 3-(1H-indol-3-yl)-2-oxopropanoate; 3-(Indol-3-yl)pyruvate; 3-(indol-3-yl)pyruvate; 3-indole-2-oxopropanoate; IPA; Indole-3-pyruvate

KEGG C00331; MetaCyc INDOLE_PYRUVATE; ChEBI 17640; BiGG indpyr

Formed in:
- H2O + NAD + L-Tryptophan <=> NADH + NH3 + H+ + Indolepyruvate (rxn00475, EC 1.4.1.19)
- H2O + NADP + L-Tryptophan <=> NADPH + NH3 + H+ + Indolepyruvate (rxn00476, EC 1.4.1.19)
- H2O + O2 + L-Tryptophan => NH3 + H2O2 + Indolepyruvate (rxn00477, EC 1.4.3.2)
- 2-Oxoglutarate + L-Tryptophan <=> L-Glutamate + Indolepyruvate (rxn00483, EC 2.6.1.27)
- L-Tryptophan + Phenylpyruvate <=> L-Phenylalanine + Indolepyruvate (rxn01002, EC 2.6.1.28)
- NAD + Indolelactate <=> NADH + H+ + Indolepyruvate (rxn01447, EC 1.1.1.110)
- L-Tryptophan + 4MOP <=> L-Leucine + Indolepyruvate (rxn11202)
- L-Tryptophan + 3MOP <=> Indolepyruvate + L-Isoleucine (rxn11203)
- L-Tryptophan + p-hydroxyphenylpyruvate <=> L-Tyrosine + Indolepyruvate (rxn11205)
- Pyruvate + L-Tryptophan <=> L-Alanine + Indolepyruvate (rxn20881, EC 2.6.1.-, 2.6.1.99)
- H2O + L-Tryptophan + NAD-P-OR-NOP <=> NH3 + H+ + Indolepyruvate + NADH-P-OR-NOP (rxn27396, EC 1.4.1.19)
- Isopentenyl-AMP => Phosphate + Indolepyruvate (rxn30835)
- N6-Dimethylallyladenine + Ribose => Indolepyruvate (rxn30837)
- trans-Zeatin riboside => Indolepyruvate (rxn30838)
- Adenosine + FADH2 + 3-Methylbut-2-enal => FAD + Indolepyruvate (rxn30845)
- NAD + (R)-3-(indol-3-yl)lactate <=> NADH + H+ + Indolepyruvate (rxn44003)
- Glyoxalate + L-Tryptophan => Glycine + Indolepyruvate (rxn56666)
Consumed in:
- S-Adenosyl-L-methionine + Indolepyruvate <=> S-Adenosyl-homocysteine + H+ + (S)-beta-Methylindolepyruvate (rxn01448, EC 2.1.1.47)
- S-Adenosyl-L-methionine + Indolepyruvate <=> S-Adenosyl-homocysteine + H+ + 3-Methylindolepyruvate (rxn01449, EC 2.1.1.47)
- H+ + Indolepyruvate <=> CO2 + Indoleacetaldehyde (rxn01450, EC 4.1.1.43, 4.1.1.74)
- CoA + Indolepyruvate + Oxidizedferredoxin <=> CO2 + H+ + S-2-(Indol-3-yl)acetyl-CoA + Reducedferredoxin (rxn07193, EC 1.2.7.8)
- CoA + Indolepyruvate + 2 ferredoxin (oxidized) 2[4Fe-4S] <=> CO2 + H+ + S-2-(Indol-3-yl)acetyl-CoA + 2 ferredoxin (reduced) 2[4Fe-4S] (rxn10561)
- L-Methionine + Indolepyruvate <=> L-Tryptophan + 4-methylthio 2-oxobutyrate (rxn11348)
- NADH + H+ + Indolepyruvate <=> NAD + I3L (rxn11351)
- CoA + Indolepyruvate + Oxidized-ferredoxins <=> CO2 + H+ + S-2-(Indol-3-yl)acetyl-CoA + Reduced-ferredoxins (rxn17213, EC 1.2.7.8)
- NADPH + O2 + H+ + Indolepyruvate => H2O + NADP + CO2 + Indoleacetate (rxn28899, EC 1.14.13.-, 1.14.13.168)
- 2 ATP + 2 Indolepyruvate => 2 PPi + 2 AMP + 3,6-dihydroxy-2,5-diindol-3'-yl-1,4-benzoquinone (rxn40684)
- CoA + Indolepyruvate + 2 Oxidized-ferredoxins <=> CO2 + H+ + S-2-(Indol-3-yl)acetyl-CoA + 2 Reduced-ferredoxins (rxn40774, EC 1.2.7.8)
- CoA + Indolepyruvate + 2 oxidized [2Fe-2S]-[ferredoxin] <=> CO2 + H+ + S-2-(Indol-3-yl)acetyl-CoA + 2 reduced [2Fe-2S]-[ferredoxin] (rxn48769)
- L-Kynurenine + Indolepyruvate => H2O + L-Tryptophan + Kynurenate (rxn56008)
- L-Kynurenine + Indolepyruvate <=> L-Tryptophan + 4-(2-Aminophenyl)-2,4-dioxobutanoate (rxn56009)